C1b-C1y:*-O1a:C1b+C4a-C1x+C1x; C4a-C1x:O4a+*-*+N2x:C1b-C1y; C5a-C2y:O5a+*-*+N2x:C1b+C6a-C1x+C6a; O4a-O1a:C4a+*-*+C1y:*-*
KEGG reaction class RC00679 (atom-type changes at the reaction centre, the different atoms and the matched atoms)

[Substrate-product pairs]
  2,5-Dioxopentanoate / 1-Pyrroline-4-hydroxy-2-carboxylate

[Reactions]
  1-Pyrroline-4-hydroxy-2-carboxylate + H2O <=> 2,5-Dioxopentanoate + Ammonia (R02280)

[Pathways]
  D-Amino acid metabolism (rn00470)
  Metabolic pathways (rn01100)

[Orthologs]
  1-pyrroline-4-hydroxy-2-carboxylate deaminase [EC:3.5.4.22] (K21062)
